Reaction: (S)-(+)-1,2,3,4-Tetrahydro-1-naphthol (MNXM164000) + NADP(+) (MNXM5) = (S)-(+)-2,3,4-Trihydro-1-naphtone (MNXM164001) + NADPH (MNXM738702)
Not balanced or not checked.

The same reaction in each source database:
- SABIO-RK: NADP+ + (S)-(+)-1,2,3,4-Tetrahydro-1-naphthol = H+ + NADPH + (S)-(+)-2,3,4-Trihydro-1-naphtone

Names: 3(or 17)beta-hydroxysteroid dehydrogenase; 17beta-estradiol 17-dehydrogenase
EC numbers: 1.1.1.51 (3(or 17)beta-hydroxysteroid dehydrogenase); 1.1.1.62 (17beta-estradiol 17-dehydrogenase)
Source identifiers: SABIO-RK 11964
MetaNetX MNXR130957
